# GFAP
Organism: Homo sapiens
Protein name: Glial fibrillary acidic protein

Receptors in cell-cell communication lists:
APLNR (Apelin receptor): listed by Cellinker (via LIANA)